Relations of Homo sapiens ALG10 in Comparative Toxicogenomics Database, through Pathway Commons

ALG10 is affected by N(alpha)-methyl-L-tryptophan [PMID 31054353]; aflatoxin B1 [PMID 27153756]; all-trans-retinoic acid [PMID 33167477]; aristolochic acid A [PMID 33212167]; bisphenol A [PMID 25181051, 27685785, 29097150, 30816183]; cadmium dichloride [PMID 26472689]; cisplatin [PMID 27392435]; copper(II) sulfate [PMID 19549813]; cyclosporin A [PMID 25562108]; nickel atom [PMID 25583101]; quercetin [PMID 21632981]; trichostatin A [PMID 28542535]; valproic acid [PMID 23179753, 29154799]; vorinostat [PMID 27188386].